MNXR136834: protocatechualdehyde dehydrogenase

Reaction: NADH + 3,4-dihydroxybenzoate = 3,4-dihydroxyphenylacetaldehyde + NAD(+) + H2O
Not balanced or not checked.
Compounds:
- NADH (MNXM10; chebi:57945), C21H27N7O14P2, charge -2, SMILES NC(=O)C1=CN([C@@H]2O[C@H](COP(=O)([O-])OP(=O)([O-])OC[C@H]3O[C@@H](N4C=NC5=C4N=CN=C5N)[C@H](O)[C@@H]3O)[C@@H](O)[C@H]2O)C=CC1
- 3,4-dihydroxybenzoate (MNXM1137687; chebi:36241), C7H5O4, charge -1, SMILES O=C([O-])C1=CC(O)=C(O)C=C1
- 3,4-dihydroxyphenylacetaldehyde (MNXM1401; chebi:27978), C8H8O3, charge 0, SMILES O=CCC1=CC=C(O)C(O)=C1
- NAD(+) (MNXM8; chebi:57540), C21H26N7O14P2, charge -1, SMILES NC(=O)C1=CC=C[N+]([C@@H]2O[C@H](COP(=O)([O-])OP(=O)([O-])OC[C@H]3O[C@@H](N4C=NC5=C4N=CN=C5N)[C@H](O)[C@@H]3O)[C@@H](O)[C@H]2O)=C1
- H2O (WATER; mnx:WATER), H2O, charge 0, SMILES [H]O[H]

The same reaction in each source database:
- ModelSEED rxn12242 (protocatechualdehyde dehydrogenase; RXNIM-6188): H2O + NAD + Protocatechuatealdehyde = NADH + Protocatechuate
